# alcohol-forming fatty acyl-CoA reductase (NADH)
EC 1.2.1.108
Class: Oxidoreductases > Acting on the aldehyde or oxo group of donors > With NAD+ or NADP+ as acceptor
Systematic name: NADH:long-chain acyl-CoA reductase
Also called: FAR (gene name); long-chain acyl-CoA:NADH reductase

Reaction
  a long-chain acyl-CoA + 2 NADH + 2 H+ = a long-chain alcohol + 2 NAD+ + CoA

Reactions in KEGG
  Long-chain acyl-CoA + 2 NADH + 2 H+ <=> Long-chain alcohol + 2 NAD+ + CoA (R13539)

Substrates
  long-chain acyl-CoA; NADH; H+

Products
  long-chain alcohol; NAD+; CoA

Pathways
  Cutin, suberine and wax biosynthesis (map00073)
  Biosynthesis of secondary metabolites (map01110)

Comment
  The enzyme has been characterized from the photosynthetic flagellate Euglena gracilis. The alcohol is formed by a four-electron reduction of fatty acyl-CoA by NADH. Although the reaction proceeds through an aldehyde intermediate, a free aldehyde is not released. cf. EC 1.2.1.84, alcohol-forming fatty acyl-CoA reductase (NADPH).

Orthologs
  alcohol-forming fatty acyl-CoA reductase (NADH) (FAR, K28384)

History
  EC 1.2.1.108 created 2025

References
  Kolattukudy PE. Reduction of fatty acids to alcohols by cell-free preparations of Euglena gracilis. Biochemistry 9:1095-102 (1970) PMID:4313936
  Teerawanichpan P and Qiu X. Fatty acyl-CoA reductase and wax synthase from Euglena gracilis in the biosynthesis of medium-chain wax esters. Lipids 45:263-73 (2010) PMID:20195781
